Schematic illustrating the role of cav-1 in different cell
A review of the role of cav-1 in neuropathology and neural recovery after ischemic stroke. Qianyi Huang, et al. J Neuroinflammation. 2018;15:348. PMC6302517, Fig. 3

Schematic illustrating the role of cav-1 in different cell. In endothelial cells, after exposure to LPS, cav-1 interacts with toll-like receptor 4 (TLR4), and then TLR4 promotes activation of MyD88, leading to NF-κB activation and the generation of proinflammatory cytokines. Under normal condition, cav-1 inhibits eNOS. If eNOS is activated, NO will nitrate IRAK4 which is a signaling factor required for NF-κB activation. And cav-1 in microglia can induce the internalization of SVCT2 which is the primary mediator of vitamin C uptake in neurons, triggering a proinflammatory phenotype in microglia and inducing microglia activation. Whereas in macrophages, cav-1decreases proinflammatory cytokine production and augments anti-inflammatory production through the TLR4/MKK3/p38 MAPK pathway. Besides, TLR4 activation by LPS also stimulates HO-1 transporting to the caveolae and producing CO which has anti-inflammatory effects and augments the cav-1/TLR4 interaction in murine macrophages. Toll-like receptor 4 (TLR4), interleukin-1 receptor associated kinase 4 (IRAK4), heme oxygenase-1 (HO-1), carbon oxide (CO), plasma membrane sodium-vitamin C cotransporter 2 (SVCT2)

Possible Homo sapiens genes, matched automatically to the figure's text: CAV1, TLR4, MYD88
